Cholesterol
KEGG compound C00187
Also called: Cholest-5-en-3beta-ol

## Properties
  Formula: C27H46O
  Exact mass: 386.3549
  Mol weight: 386.65

## Reactions
  Cholesterol + NAD+ <=> 7-Dehydrocholesterol + NADH + H+ (R01451, EC 1.3.1.21)
  Cholesterol + Oxygen + NADPH + H+ <=> Cholesterol-5alpha,6alpha-epoxide + NADP+ + H2O (R01452, EC 1.14.13.-)
  Cholesterol + Oxygen + NADPH + H+ <=> Cholesterol-5beta,6beta-epoxide + NADP+ + H2O (R01453, EC 1.14.13.-)
  Cholesterol + Oxygen + 2 H+ + 2 Reduced adrenal ferredoxin <=> 20alpha-Hydroxycholesterol + H2O + 2 Oxidized adrenal ferredoxin (R01454, EC 1.14.15.6)
  Cholesterol + NADP+ <=> 7-Dehydrocholesterol + NADPH + H+ (R01456, EC 1.3.1.21)
  Cholesterol + NADP+ <=> Desmosterol + H+ + NADPH (R01457, EC 1.3.1.72)
  Cholesterol + Oxygen <=> Cholest-4-en-3-one + Hydrogen peroxide (R01459, EC 1.1.3.6)
  Cholesteryl-beta-D-glucoside + H2O <=> Cholesterol + D-Glucose (R01460, EC 3.2.1.104)
  Acyl-CoA + Cholesterol <=> CoA + Cholesterol ester (R01461, EC 2.3.1.26)
  Cholesterol ester + H2O <=> Cholesterol + Fatty acid (R01462, EC 3.1.1.13)
  Cholesterol + Oxygen + [Reduced NADPH---hemoprotein reductase] <=> 7alpha-Hydroxycholesterol + [Oxidized NADPH---hemoprotein reductase] + H2O (R01463, EC 1.14.14.23)
  1,2-Diacyl-sn-glycerol + Cholesterol <=> 1-Acylglycerol + Cholesterol ester (R02692, EC 2.3.1.73)
  Cholesterol + Oxygen + 2 Reduced adrenal ferredoxin + 2 H+ <=> 22(R)-Hydroxycholesterol + H2O + 2 Oxidized adrenal ferredoxin (R02723, EC 1.14.15.6)
  Cholesterol + 3 Oxygen + 6 H+ + 6 Reduced adrenal ferredoxin <=> 4-Methylpentanal + Pregnenolone + 4 H2O + 6 Oxidized adrenal ferredoxin (R02724, EC 1.14.15.6)
  Cholesterol + [Reduced NADPH---hemoprotein reductase] + Oxygen <=> Cerebrosterol + [Oxidized NADPH---hemoprotein reductase] + H2O (R07207, EC 1.14.14.25)
  Cholesterol + Reduced acceptor + Oxygen <=> 25-Hydroxycholesterol + Acceptor + H2O (R07218, EC 1.14.99.38)
  Cholesterol + Oxygen + 2 H+ + 2 Reduced adrenal ferredoxin <=> Cholest-5-ene-3beta,26-diol + H2O + 2 Oxidized adrenal ferredoxin (R08505, EC 1.14.15.15)
  Cholesterol + Sulfate <=> Cholesterol sulfate + H2O (R08941, EC 3.1.6.2)
  Cholesterol + 3'-Phosphoadenylyl sulfate <=> Cholesterol sulfate + Adenosine 3',5'-bisphosphate (R08977, EC 2.8.2.14, 2.8.2.2)
  Cholesterol + NAD+ <=> Cholest-4-en-3-one + NADH + H+ (R09920, EC 1.1.1.145, 5.3.3.1)
  Cholesterol + Oxygen + NADH + H+ <=> 7-Dehydrocholesterol + NAD+ + 2 H2O (R11007, EC 1.14.19.21)
  Cholesterol + Oxygen + NADPH + H+ <=> 7-Dehydrocholesterol + NADP+ + 2 H2O (R11008, EC 1.14.19.21)
  Cholesterol + [Reduced NADPH---hemoprotein reductase] + Oxygen <=> 22-Hydroxycholesterol + [Oxidized NADPH---hemoprotein reductase] + H2O (R12846, EC 1.14.14.-)

## Pathways
  Steroid biosynthesis (map00100)
  Primary bile acid biosynthesis (map00120)
  Steroid hormone biosynthesis (map00140)
  Insect hormone biosynthesis (map00981)
  Steroid degradation (map00984)
  Biosynthesis of various alkaloids (map00996)
  Biosynthesis of alkaloids derived from terpenoid and polyketide (map01066)
  Metabolic pathways (map01100)
  Microbial metabolism in diverse environments (map01120)
  Efferocytosis (map04148)
  Cornified envelope formation (map04382)
  Ovarian steroidogenesis (map04913)
  Aldosterone synthesis and secretion (map04925)
  Cortisol synthesis and secretion (map04927)
  Cushing syndrome (map04934)
  Fat digestion and absorption (map04975)
  Bile secretion (map04976)
  Vitamin digestion and absorption (map04977)
  Cholesterol metabolism (map04979)
  Pathways in cancer (map05200)
  Basal cell carcinoma (map05217)
  Lipid and atherosclerosis (map05417)

## Modules
  Cholesterol biosynthesis, FPP => cholesterol (M00101)
  Bile acid biosynthesis, cholesterol => cholate/chenodeoxycholate (M00104)
  Steroid hormone biosynthesis, cholesterol => pregnenolone => progesterone (M00107)

## Networks
  Steroid hormone biosynthesis (nt06019)
  Bile acid biosynthesis (nt06022)
  Cholesterol biosynthesis (nt06034)
  Efferocytosis (nt06535)

## Classification
  Compounds with biological roles > Steroids > 27-Carbon atoms > Cholestane derivatives
  Lipids > ST  Sterol lipids > ST01 Sterols > ST0101 Cholesterol and derivatives
  Phytochemical compounds > Terpenoids > Steroids > Cholestane

## Comment
  Same as: D00040

## Cross-references
  CAS: 57-88-5
  PubChem: 3487
  LIPIDMAPS: LMST01010001
  KNApSAcK: C00003648
  PDB-CCD: CLR[PDBj]
  NIKKAJI: J2.804E
